Ubiquinone biosynthesis in Aspergillus oryzae (strain ATCC 42149 / RIB 40) (Yellow koji mold)

Class: Cofactor biosynthesis

Member: Ubiquinone biosynthesis protein coq4, mitochondrial, gene coq4, UniProt Q2U523, EC 4.1.1.130
  a 4-hydroxy-3-methoxy-5-(all-trans-polyprenyl)benzoate + H(+) = a 2-methoxy-6-(all-trans-polyprenyl)phenol + CO2 [RHEA:81179]
  Cofactors: Zn(2+)
  Location: Mitochondrion inner membrane; Peripheral membrane protein; Matrix side
  Function: Lyase that catalyzes the C1-decarboxylation of 4-hydroxy-3-methoxy-5-(all-trans-polyprenyl)benzoic acid into 2-methoxy-6-(all-trans-polyprenyl)phenol during ubiquinone biosynthesis.
  Evidence for the pathway: by sequence model
